Left side:
- asc-omegaC7-CoA [oscr#1-CoA(4−)]: CHEBI:139994; formula C34H54N7O21P3S, charge -4; SMILES C[C@@H]1O[C@@H](OCCCCCCC(=O)SCCNC(=O)CCNC(=O)[C@H](O)C(C)(C)COP(=O)([O-])OP(=O)([O-])OC[C@H]2O[C@@H](n3cnc4c(N)ncnc43)[C@H](O)[C@@H]2OP(=O)([O-])[O-])[C@H](O)C[C@H]1O
- O2 [dioxygen]: CHEBI:15379; formula O2, charge 0; SMILES O=O
Right side:
- asc-omegaDeltaC7-CoA [oscr#7-CoA(4−)]: CHEBI:140057; formula C34H52N7O21P3S, charge -4; SMILES C[C@@H]1O[C@@H](OCCCC/C=C/C(=O)SCCNC(=O)CCNC(=O)[C@H](O)C(C)(C)COP(=O)([O-])OP(=O)([O-])OC[C@H]2O[C@@H](n3cnc4c(N)ncnc43)[C@H](O)[C@@H]2OP(=O)([O-])[O-])[C@H](O)C[C@H]1O
- H2O2 [hydrogen peroxide]: CHEBI:16240; formula H2O2, charge 0; SMILES OO
Reaction SMILES (left to right): C[C@@H]1O[C@@H](OCCCCCCC(=O)SCCNC(=O)CCNC(=O)[C@H](O)C(C)(C)COP(=O)([O-])OP(=O)([O-])OC[C@H]2O[C@@H](N3C=NC4=C3N=CN=C4N)[C@H](O)[C@@H]2OP(=O)([O-])[O-])[C@H](O)C[C@H]1O.O=O>>C[C@@H]1O[C@@H](OCCCC/C=C/C(=O)SCCNC(=O)CCNC(=O)[C@H](O)C(C)(C)COP(=O)([O-])OP(=O)([O-])OC[C@H]2O[C@@H](N3C=NC4=C3N=CN=C4N)[C@H](O)[C@@H]2OP(=O)([O-])[O-])[C@H](O)C[C@H]1O.[H]OO[H]
Status: approved, chemically balanced.

Enzymes curated in Swiss-Prot (1 proteins, 1 organisms):
- Caenorhabditis elegans: acox-1.1, Acyl-coenzyme A oxidase acox-1.1 (O62140; experimental; PMID:27551084)

Literature: PMID:27551084

These participants make up RHEA:66220: asc-omegaC7-CoA + O2 = asc-omegaDeltaC7-CoA + H2O2
Gene Ontology function: GO:0003997 acyl-CoA oxidase activity
Specific form of: a 2,3-saturated acyl-CoA + O2 = a (2E)-enoyl-CoA + H2O2 (RHEA:38959)
